MNXR137189: Sphingosine-1-phosphate lyase

Reaction: C16-aldehyde + phosphoethanolamine = sphinganine 1-phosphate
Not balanced or not checked.
Compounds:
- C16-aldehyde (MNXM10847; seedM:cpd16864)
- phosphoethanolamine (MNXM187; chebi:58190), C2H7NO4P, charge -1, SMILES [NH3+]CCOP(=O)([O-])[O-]
- sphinganine 1-phosphate (MNXM1103529; chebi:57939), C18H39NO5P, charge -1, SMILES CCCCCCCCCCCCCCC[C@@H](O)[C@@H]([NH3+])COP(=O)([O-])[O-]

The same reaction in each source database:
- ModelSEED rxn12895 (Sphingosine-1-phosphate lyase; DPL1_1): Sphinganine 1-phosphate = Phosphoethanolamine + C16-aldehyde
